Tpsg1 (MGI:MGI:1349391)
GO-CAM causal activity model. Organism: Mus musculus.

Annotated activities:
- Tpsg1 has serine-type peptidase activity [sequence similarity: PMID 10843716]